MNXR146957: 3-acylpyruvate acylhydrolase

Reaction: pyruvate + Carboxylate = a 3-acylpyruvate + H2O
Not balanced or not checked.
Compounds:
- pyruvate (MNXM23; chebi:15361), C3H3O3, charge -1, SMILES CC(=O)C(=O)[O-]
- Carboxylate (MNXM739615; keggC:C00060), CO2*, charge -1, SMILES [*]C(=O)[O-]
- a 3-acylpyruvate (MNXM5510; chebi:57278), C4H2O4*, charge -1, SMILES [*]C(=O)CC(=O)C(=O)[O-]
- H2O (WATER; mnx:WATER), H2O, charge 0, SMILES [H]O[H]
EC numbers: 3.7.1.5 (acylpyruvate hydrolase)

The same reaction in each source database:
- KEGG R00543 (3-acylpyruvate acylhydrolase): 3-Acylpyruvate + H2O <=> Carboxylate + Pyruvate
